Organism: Bacillus subtilis 168
Source: DBTBS 4.1

Genes; Synonyms; Direction; Genome position; function, COG ID and conserved groups, where given
yceC; +; 312159..312758; COG2310T
yceD; +; 312780..313361; COG2310T; yceD-BAC-2
yceE; +; 313396..313974; COG2310T; yceD-BAC-1 yceD-BAC-2
yceF; +; 314025..314798; COG0861P; yceF-BAC
yceG; +; 314883..316496
yceH; +; 316512..317603; COG3853P
Operon evidence: Genome analysis
Reference: Cao M, et al. (2002)
Comments: Northern blotting results in BSORF show various transcripts in this region.
Binding factor
Regulation; Location; Absolute position; Binding seq.(cis-element); Experimental evidence
SigA; Promoter; -45:+2; 312022..312068; TCGTCAATTATTCTTAACTTTTACGAAACTTTGATATAATAACAAAC
Cao M, et al. (2002): PE
SigW; Promoter; -40:+3; 312040..312082; TTTTACGAAACTTTGATATAATAACAAACGTATATATTAGTAA
Cao M, et al. (2002): ROMA AR RG RO PE Cao M, et al. (2002): AR
Terminator sequence; Absolute position; Position from stop codon; Free energy [kcal/mol]
Downstream of
TAAAAACCCCGCTTGTGGAACATAAGCGGGGTATTTCAATTACATCAT >>>>>>>>>>>> <<<<<<<<<<<<
yceH

Regulated operon: yceCDEFGH
